Pathway: GMP biosynthesis
Organism: Thermotoga sp. (strain RQ2)

Class: Purine metabolism

Sub-pathway: GMP from XMP (L-Gln route)
Step 1 of 1: GMP synthase [glutamine-hydrolyzing], gene guaA (TRQ2_1001), UniProt B1LAK3, EC 6.3.5.2
  XMP + L-glutamine + ATP + H2O = GMP + L-glutamate + AMP + diphosphate + 2 H(+) [RHEA:11680]
  Evidence for the pathway: by sequence model
